NRARP dual role in T-ALL
NRARP displays either pro- or anti-tumoral roles in T-cell acute lymphoblastic leukemia depending on Notch and Wnt signaling. Inês Pinto, et al. Oncogene. 2020;39(5):975-986. PMC6989401, F6

Schematic representation of NRARP dual role in T-ALL. In cells with high levels of NICD1, NRARP overexpression blocks Notch signaling and suppresses leukemia development. In cells with low/normal levels of NICD1, NRARP activates the Wnt pathway promoting leukemia progression
